Relations of Homo sapiens MIR619 in Comparative Toxicogenomics Database, through Pathway Commons

MIR619 is affected by Arsenic [PMID 31359311]; Lactic Acid [PMID 30851411]; sodium arsenite [PMID 34032870].